iSB619: Arginine and Proline Metabolism
Organism: Staphylococcus aureus subsp. aureus N315
1 reaction and 1 gene.

1. Arginine decarboxylase, EC 4.1.1.19
   L-Arginine + H+ → Agmatine + CO2  (cytosol)
   Genes: SA_RS02530